NUMA1: innate immunity interactions
Curated in InnateDB. Organism: Homo sapiens.

- BMI1 interacts with NUMA1 (physical association). coimmunoprecipitation, epithelial cell, prostate gland, PMID 24457600; affinity chromatography technology, PMID 24457600
- EED interacts with NUMA1 (physical association). anti bait coimmunoprecipitation, epithelial cell, prostate gland, PMID 24457600; affinity chromatography technology, PMID 24457600
- EZH2 interacts with NUMA1 (physical association). anti bait coimmunoprecipitation, epithelial cell, prostate gland, PMID 24457600; affinity chromatography technology, PMID 24457600
- RNF2 interacts with NUMA1 (physical association). anti bait coimmunoprecipitation, epithelial cell, prostate gland, PMID 24457600; affinity chromatography technology, PMID 24457600
- SUZ12 interacts with NUMA1 (physical association). anti bait coimmunoprecipitation, epithelial cell, prostate gland, PMID 24457600; affinity chromatography technology, PMID 24457600